Caption: Glucose is oxidized to pyruvate through the glycolytic pathway. PC replenishes oxaloacetate in the Krebs tricarboxylic acid (TCA) cycle when its intermediates are used for various biosynthetic pathways, depending on the tissues. In liver, oxaloacetate (OAA) is utilized as the precursor for gluconeogenesis whereby OAA can exit the mitochondria as malate before being converted back to OAA by cytosolic malate dehydrogenase (MDH). In some situations OAA is converted to phosphoenolpyruvate (PEP) by mitochondrial phosphoenolpyruvate carboxykinase (PEPCK-M) [,]. Cytoplasmic OAA is converted to glucose by the combined activities of cytoplasmic PEPCK (PEPCK-C), fructose-1,6-bisphosphatase, glucose-6-phosphatase and 7 of the 10 glycolytic enzymes. In fat cells, PC provides oxaloacetate to facilitate the export of acetyl CoA in the form of citrate that leaves mitochondria for de novo fatty acid synthesis. Oxaloacetate liberated in the cytoplasm by citrate cleavage enzyme is converted to PEP by PEPCK-C as in the liver []. PEP is then converted to glycerol by a pathway known as “glyceroneogenesis”, while acetyl CoA is converted to malonyl-CoA by acetyl CoA carboxylase (ACC). Fatty acid synthase (FAS) catalyses the condensation of two-carbon moieties from malonyl-CoA to produce long chain acyl-CoA that are subsequently esterified with glycerol to form triglycerides. In pancreatic β-cells, PC is involved in a ‘pyruvate cycle’ that involves the exchange of TCA cycle intermediates and cytosolic pyruvate, catalysed by MDH and malic enzyme (ME) [,]. This cycle produces a large amount of NADPH which is one of the metabolic coupling factors. In astrocytes, α-ketoglutarate is converted by an aspartate aminotransferase (AAT) to glutamate, one of the neurotransmitter substances of neurons []. Key metabolites glyceraldehyde 3-phosphate (G-3-P), dihydroxyacetone phosphate (DHAP), and enzymes lactate dehydrogenase (LDH) and pyruvate dehydrogenase (PDH) are indicated.
Paper: Structure, Mechanism and Regulation of Pyruvate Carboxylase. Sarawut Jitrapakdee, et al. Biochem J. ;413(3):369-387. PMC2859305, Figure 1
Pathway figure: Structure, Mechanism and Regulation of Pyruvate Carboxylase
